Organism: Homo sapiens

Ligands in cell-cell communication lists:
IL7 (Interleukin-7): listed by CellChatDB (via LIANA), CellPhoneDB (via LIANA), Cellinker (via LIANA), ICELLNET (via LIANA), LIANA consensus, OmniPath ligrecextra; PMID 10390077, 9010926, 7522165, 15546386, 11858939

Receptor: IL2RG+IL7R